3-ketosteroid 9alpha-monooxygenase
EC 1.14.15.30
Class: Oxidoreductases > Acting on paired donors, with incorporation or reduction of molecular oxygen > With reduced iron-sulfur protein as one donor, and incorporation of one atom of oxygen into the other donor
Systematic name: androsta-1,4-diene-3,17-dione,[reduced ferredoxin]:oxygen oxidoreductase (9alpha-hydroxylating)
Also called: KshA; 3-ketosteroid 9alpha-hydroxylase

Reaction:
  androsta-1,4-diene-3,17-dione + 2 reduced ferredoxin [iron-sulfur] cluster + 2 H+ + O2 = 9alpha-hydroxyandrosta-1,4-diene-3,17-dione + 2 oxidized ferredoxin [iron-sulfur] cluster + H2O

Reactions in KEGG:
  Androsta-1,4-diene-3,17-dione + 2 Reduced ferredoxin + 2 H+ + Oxygen <=> 9alpha-Hydroxyandrosta-1,4-diene-3,17-dione + 2 Oxidized ferredoxin + H2O (R09860)

Substrates:
  androsta-1,4-diene-3,17-dione; reduced ferredoxin [iron-sulfur] cluster; H+; O2

Products:
  9alpha-hydroxyandrosta-1,4-diene-3,17-dione; oxidized ferredoxin [iron-sulfur] cluster; H2O

Pathways:
  Steroid degradation (map00984)
  Metabolic pathways (map01100)
  Microbial metabolism in diverse environments (map01120)

Comment:
  The enzyme is involved in the cholesterol degradation pathway of several bacterial pathogens, such as Mycobacterium tuberculosis. It forms a two-component system with a ferredoxin reductase (KshB). The enzyme contains a Rieske-type iron-sulfur center and non-heme iron. The product of the enzyme is unstable, and spontaneously converts to 3-hydroxy-9,10-seconandrost-1,3,5(10)-triene-9,17-dione.

Orthologs:
  3-ketosteroid 9alpha-monooxygenase subunit B (kshB, K15983)
  3-ketosteroid 9alpha-monooxygenase subunit A (kshA, K15982)

History:
  EC 1.14.15.30 created 2012 as EC 1.14.13.142, transferred 2018 to EC 1.14.15.30

References:
  Petrusma M et al. Rhodococcus rhodochrous DSM 43269 3-ketosteroid 9alpha-hydroxylase, a two-component iron-sulfur-containing monooxygenase with subtle steroid substrate  specificity. Appl Environ Microbiol 75:5300-7 (2009) PMID:19561185
  Capyk JK et al. Characterization of 3-ketosteroid 9{alpha}-hydroxylase, a Rieske oxygenase in the cholesterol degradation pathway of Mycobacterium tuberculosis. J Biol Chem 284:9937-46 (2009) PMID:19234303
  Capyk JK et al. Activity of 3-ketosteroid 9alpha-hydroxylase (KshAB) indicates cholesterol side chain and ring degradation occur simultaneously in Mycobacterium tuberculosis. J Biol Chem 286:40717-24 (2011) PMID:21987574
